Caption: Evolutionary diversification of the aromatic amino acid biosynthetic pathways in plants. These aromatic amino acids, l-phenylalanine (Phe), l-tyrosine, and l-tryptophan, are required for protein synthesis in all organisms, but they are also used to synthesize diverse natural products (green) in plants. Plants synthesize Phe and tyrosine predominantly via the arogenate intermediate, unlike many microbes that make them via phenylpyruvate and 4-hydroxyphenylpyruvate intermediates, respectively (gray). Plants have an additional pathway to synthesize Phe in the cytosol. In certain plant lineages, the tyrosine and tryptophan pathways and their regulation have diversified: arogenate TyrA dehydrogenase (TyrAa) and anthranilate synthase ɑ subunit (ASα) are typically strongly feedback-inhibited by tyrosine and tryptophan, respectively (red lines); however, their lineage-specific noncanonical counterparts (blue) are not and provide abundant tyrosine or anthranilate precursors for synthesis of downstream specialized metabolites (green). Dotted lines denote hypothesized but uncharacterized transport processes. Abbreviations: cCM, cytosolic chorismate mutase; pCM, plastidic CM; ncTyrAa, noncanonical TyrAa found in some dicots; TyrAaα, Caryophyllales-specific TyrAa. See the footnotes for other abbreviations introduced in the text.
Paper: Harnessing evolutionary diversification of primary metabolism for plant synthetic biology. Hiroshi A. Maeda. J Biol Chem. 2019 Nov 8;294(45):16549-16566. PMC6851331, F3
Pathway figure: Evolutionary diversification of the aromatic amino acid biosynthetic pathways in plants
